# Thiamine disulfide
KEGG compound C18377

Properties:
- Formula: C24H34N8O4S2
- Exact mass: 562.2144
- Mol weight: 562.71

Comment:
- Same as: D03299

Cross-references:
- PubChem: 124489051
- ChEBI: 81715
